A biochemical reaction

[Equation]
Triacylglycerol + 3beta-Hydroxysteroid <=> Diacylglycerol + 3beta-Hydroxysteroid ester

[Compounds]
* Diacylglycerol (C00165, C5H6O5R2)
* Triacylglycerol (C00422, C6H5O6R3)
* 3beta-Hydroxysteroid (C02945, C19H32O)
* 3beta-Hydroxysteroid ester (C03587, C20H31O2R)

[Substrate-product pairs]
* Diacylglycerol / Triacylglycerol (RC00041)
* 3beta-Hydroxysteroid / 3beta-Hydroxysteroid ester (RC00055)

Name of this reaction: triacylglycerol:3beta-hydroxysteroid O-acyltransferase
KEGG reaction R04055

[Enzymes]
* triacylglycerol---sterol O-acyltransferase (EC 2.3.1.77)

[Comment]
* general reaction

[Cross-references]
* RHEA: 16900
